Relations of Homo sapiens CDK2 in INOH, through Pathway Commons
Pathway Commons derived these pairs by rule from the database's reactions. Any PMIDs belong to those reactions, and may not test the pair. Where INOH names a whole class, such as kinases, every member is listed, tested or not.

CDK2 changes the state of AKT1 [PMID 13678960, 15996891, 16303314, 22322096, 23749302, 24670654 and 4 more]; AKT2 [PMID 13678960, 15996891, 16303314]; AKT3 [PMID 13678960, 15996891, 16303314].
CDK2 controls phosphorylation of AKT1 [PMID 15996891, 16303314, 22322096, 23749302, 24670654, 24719451 and 2 more]; AKT2 [PMID 15996891, 16303314]; AKT3 [PMID 15996891, 16303314].